# KCNK9 (potassium two pore domain channel subfamily K member 9)

Organism: Homo sapiens
Source: PhosphoSitePlus regulatory sites

Modified sites with a known effect (2):
- T341 phosphorylation: IEEISPStLKNSLFP | function: activity, inhibited | note: PKCA mediated inhibition of channel current | PMID 17374744
- S373 phosphorylation: RLMKRRKsV______ | function: activity, induced; intracellular localization | PMID 21357689

Protein type: Membrane protein, integral; Membrane protein, multi-pass
UniProt: Q9NPC2
